Pathway figure: An example of rat metabolic network and the corresponding inhibition of hydrazine (at hour 8) learned by abductive ILP
Paper: Learning Probabilistic Logic Models from Probabilistic Examples. Jianzhong Chen, et al. Mach Learn. 2008 Oct;73(1):55-85. PMC2771423, F3
Possible Homo sapiens genes, matched automatically to the figure's text: LIAS

Caption: An example of rat metabolic network and the corresponding inhibition of hydrazine (at hour 8) learned by abductive ILP. Information on up/down changes in metabolite concentrations (boxed nodes) from NMR spectra is combined with KEGG metabolic diagrams. The nodes without boxes are the metabolites whose concentrations are not observed/observable. The enzymes associated with a single reaction (solid line) or a linear pathway (dotted line) are shown as a single enzyme or a sequence of enzymes. Colored arrows show the found inhibition with directions.
